MNXR99092: Tetradecanoate (n-C14:0) exchange

Reaction: tetradecanoate [side 1] = tetradecanoate [side 2]
Mass and charge balanced. Transport between compartments.

The same reaction in each source database:
- BiGG EX_ttdca_e (Tetradecanoate (n-C14:0) exchange): Tetradecanoate (n-C14:0) [model boundary] = Tetradecanoate (n-C14:0) [extracellular]
- BiGG FA140tp (Fatty acid peroxisomal transport): Tetradecanoate (n-C14:0) [peroxisome] = Tetradecanoate (n-C14:0) [cytosol]
- BiGG FAC140t_c (Fatty acid transport,C14:0 (Plastid to cytosol)): Tetradecanoate (n-C14:0) [cytosol] = Tetradecanoate (n-C14:0) [chloroplast]
- BiGG TTDCAtexi (Tetradecanoate transport via facilitated irreversible diffusion (extracellular to periplasm)): Tetradecanoate (n-C14:0) [periplasm] = Tetradecanoate (n-C14:0) [extracellular]
- BiGG TTDCAtr (Fatty acid transport): Tetradecanoate (n-C14:0) [cytosol] = Tetradecanoate (n-C14:0) [extracellular]
- Rhea 45252: tetradecanoate(out) = tetradecanoate(in)
- ModelSEED rxn09331 (Tetradecanoate transport via facilitated irreversible diffusion (extracellular to periplasm); TTDCAtexi; Tetradecanoate (n-C14:0) transport in via uniport; Tetradecanoate transport via diffusion; Tetradecanoate transport via facilitated irreversible diffusion; Transport of fatty acids; fatty acid transport): Myristic acid [inside] = Myristic acid [outside]
- ModelSEED rxn09654 (TRANS-RXNAVI-26408.ce.brachyexp.CPD-7836_CPD-7836; Tetradecanoate (n-C14:0) transport in via uniport; Tetradecanoate transport via diffusion; Tetradecanoate transport via facilitated irreversible diffusion; Transport of fatty acids; fatty acid transport): Myristic acid [outside] = Myristic acid [inside]
- ModelSEED rxn09852 (fatty acid peroxisomal transport; FA140tp; Tetradecanoate (n-C14:0) transport in via uniport; Tetradecanoate transport via diffusion; Tetradecanoate transport via facilitated irreversible diffusion; Transport of fatty acids; fatty acid transport): Myristic acid [inside] = Myristic acid [outside]
- VMH HMR_9783: tetradecanoate (n-C14:0) [lysosome] => tetradecanoate (n-C14:0) [cytosol]
- VMH TTDCAtex: tetradecanoate (n-C14:0) [extracellular] => tetradecanoate (n-C14:0) [periplasm]
- VMH TTDCAtr: tetradecanoate (n-C14:0) [extracellular] => tetradecanoate (n-C14:0) [cytosol]
- VMH TTDCAtrpp: tetradecanoate (n-C14:0) [periplasm] => tetradecanoate (n-C14:0) [cytosol]
